Pathway figure: A model for miRNA-mediated regulation of ageing pathways: The lin-4 miRNA and its target lin-14, and miR-239 seem to regulate lifespan indirectly by modifying the insulin-signaling pathway (dashed lines)
Paper: Ageing and the Small, Non-Coding RNA World. Masaomi Kato, et al. Ageing Res Rev. ;12(1):429-435. PMC3405179, F1

Caption: A model for miRNA-mediated regulation of ageing pathways: The lin-4 miRNA and its target lin-14, and miR-239 seem to regulate lifespan indirectly by modifying the insulin-signaling pathway (dashed lines). miR-71 appears to directly affect the insulin-signaling and DNA damage response pathways.
